Pathway: 1-deoxy-D-xylulose 5-phosphate biosynthesis
Organism: Syntrophotalea carbinolica (strain DSM 2380 / NBRC 103641 / GraBd1) (Pelobacter carbinolicus)

Class: Metabolic intermediate biosynthesis

Sub-pathway: 1-deoxy-D-xylulose 5-phosphate from D-glyceraldehyde 3-phosphate and pyruvate
Step 1 of 1: 1-deoxy-D-xylulose-5-phosphate synthase, gene dxs (Pcar_1667), UniProt Q3A3Z6, EC 2.2.1.7
  D-glyceraldehyde 3-phosphate + pyruvate + H(+) = 1-deoxy-D-xylulose 5-phosphate + CO2 [RHEA:12605]
  Cofactors: Mg(2+), thiamine diphosphate
  Evidence for the pathway: by sequence model
